Organism: Homo sapiens
Source: TRRUST v2
Content: regulatory links found by sentence-based text mining and checked by hand

Activated targets (1):
- CD40 (CD40 molecule): PMID 10823830

Repressed targets (1):
- IRF7 (interferon regulatory factor 7): PMID 22698399

Transcription factor: SPIB (Spi-B transcription factor)
